Reaction: H(+) (MNXM1) + AMP (MNXM728294) + phosphate (MNXM9) = ADP (MNXM40333) + H2O (WATER)
Mass and charge balanced.
Compounds:
- H(+) (MNXM1; mnx:PROTON), H, charge 1, SMILES [H+]
- AMP (MNXM728294; chebi:456215), C10H12N5O7P, charge -2, SMILES NC1=NC=NC2=C1N=CN2[C@@H]1O[C@H](COP(=O)([O-])[O-])[C@@H](O)[C@H]1O
- phosphate (MNXM9; chebi:43474), HO4P, charge -2, SMILES [H]OP(=O)([O-])[O-]
- ADP (MNXM40333; chebi:456216), C10H12N5O10P2, charge -3, SMILES NC1=NC=NC2=C1N=CN2[C@@H]1O[C@H](COP(=O)([O-])OP(=O)([O-])[O-])[C@@H](O)[C@H]1O
- H2O (WATER; mnx:WATER), H2O, charge 0, SMILES [H]O[H]

The same reaction in each source database:
- BiGG: AMP C10H12N5O7P + H+ + Phosphate = H2O H2O + ADP C10H12N5O10P2
- BiGG: AMP C10H12N5O7P + H+ + Phosphate = ADP C10H12N5O10P2 + H2O H2O
- KEGG: ADP + H2O <=> AMP + Orthophosphate
- MetaCyc: ADP + H2O = H+ + AMP + phosphate
- Rhea: ADP + H2O = AMP + phosphate + H(+)
- SABIO-RK: ADP + H2O = Phosphate + AMP
- ModelSEED: H2O + ADP = Phosphate + AMP + 2 H+
- VMH: Water + ADP => h + hydrogenphosphate + AMP

Names: ATP diphosphohydrolase; Nucleoside diphosphatase ADP; ADP phosphohydrolase; R00122; nucleoside-diphosphatase (ADP); rxn1062_g; acid phosphatase; nucleoside-triphosphate phosphatase; apyrase; Mn(2+)-dependent ADP-ribose/CDP-alcohol diphosphatase; nucleoside diphosphate phosphatase; nucleotide diphosphatase
EC numbers: 3.1.3; 3.1.3.2 (acid phosphatase); 3.1.4; 3.6.1.15 (nucleoside-triphosphate phosphatase); 3.6.1.5 (apyrase); 3.6.1.53 (Mn(2+)-dependent ADP-ribose/CDP-alcohol diphosphatase); 3.6.1.6 (nucleoside diphosphate phosphatase); 3.6.1.9 (nucleotide diphosphatase)
Source identifiers: BiGG ATPH2e, BiGG NDP1, KEGG R00122, MetaCyc RXN-10862, Rhea 61436, SABIO-RK 246, ModelSEED rxn00092, ModelSEED rxn33337, VMH ATPH2e, VMH r0028
MetaNetX MNXR96129
